MerR regulon
Ralstonia pickettii 12J, RegPrecise 3

Biological process: Mercury resistance
Effector: Mercury ion, (Hg2+)
Regulator family: MerR
Regulator locus tag: Rpic_1783
Regulog: MerR - Ralstonia
Regulator type: Transcription factor
Regulation mode: activator
Size: 6 genes in 1 operons
Method: comparative genomics reconstruction; positions are relative to the first gene's start codon

Regulated operons:
Operon merT-merP-merC-merA-merD-merB
  Site: ACTCCGTACAACAGTACGGAAG at -63 (score 6.1)
  merT (Rpic_1784): Mercury uptake inner membane protein
  merP (Rpic_1785): Periplasmic mercury (+2) binding protein
  merC (Rpic_1786): Mercury uptake inner membane protein
  merA (Rpic_1787): Mercuric ion reductase (EC 1.16.1.1)
  merD (Rpic_1788): Mercuric resistance operon coregulator
  merB (Rpic_1789): Organomercurial lyase
